# diamine N-acetyltransferase
EC 2.3.1.57
Class: Transferases > Acyltransferases > Transferring groups other than aminoacyl groups
Systematic name: acetyl-CoA:alkane-alpha,omega-diamine N-acetyltransferase
Also called: spermidine acetyltransferase; putrescine acetyltransferase; putrescine (diamine)-acetylating enzyme; diamine acetyltransferase; spermidine/spermine N1-acetyltransferase; spermidine N1-acetyltransferase; acetyl-coenzyme A-1,4-diaminobutane N-acetyltransferase; putrescine acetylase; putrescine N-acetyltransferase

Reaction
* acetyl-CoA + an alkane-alpha,omega-diamine = CoA + an N-acetyldiamine

Reactions in KEGG
* Acetyl-CoA + Putrescine <=> CoA + N-Acetylputrescine (R01154)
* Acetyl-CoA + Alkane-alpha,omega-diamine <=> CoA + N-Acetyldiamine (R03910)

Substrates
* acetyl-CoA; alkane-alpha,omega-diamine

Products
* CoA; N-acetyldiamine

Pathways
* Arginine and proline metabolism (map00330)
* Metabolic pathways (map01100)

Comment
* Acts on propane-1,3-diamine, pentane-1,5-diamine, putrescine, spermidine (forming N1- and N8-acetylspermidine), spermine, N1-acetylspermidine and N8-acetylspermidine.

Orthologs
* diamine N-acetyltransferase (speG, SAT, K00657): human SAT2, SAT1; E. coli speG
* diamine N-acetyltransferase (paiA, K22441)

History
* EC 2.3.1.57 created 1976, modified 1989

References
* Ragione FD and Pegg AE. Purification and characterization of spermidine/spermine N1-acetyltransferase from rat liver. Biochemistry 21:6152-8 (1982) PMID:7150547
